Curated chemical-gene interactions, Comparative Toxicogenomics Database
Organism: Homo sapiens

The compound results in decreased activity of protein:
- DIO1 (PMID 29228274)

Compound: 5-chloro-2-mercaptobenzothiazole (MeSH C539674)
